Pathway figure: Blocking the B7-H4 pathway with novel recombinant antibodies enhances T cell-mediated antitumor responses
Paper: Blocking the B7-H4 pathway with novel recombinant antibodies enhances T cell-mediated antitumor responses. Denarda Dangaj, et al. Oncoimmunology. 2013 Aug 1;2(8):e25913. PMC3782523
Candidate Homo sapiens genes, from OCR of the figure and alias matching: CD80, CD86, CD28, TAM, SCFV

Caption: Figure 1. Blocking B7-H4 in the tumor microenvironment with specific antibodies potentiates antitumor immune responses. T cells recognize antigens complexed with MHC class I (MHCI) molecules on the surface of antigen-presenting cells (APCs) and some cancer cells, through the T-cell receptor (TCR). The binding of B7-H4 expressed by malignant cells, APCs and tumor-associated macrophages (TAMs) to a putative ligand (B7-H4L*) on the surface of T cells significantly impairs the activation of the latter within the tumor microenvironment. The simultaneous blockade of B7-H4 on various cellular components of the tumor mass, as obtained with specific monoclonal antibodies, can revert T-cell inhibition and hence favor the elicitation of T cell-mediated antitumor responses.
